MNXR156729: Exchange of CysAsnMet

Reaction: Cystyl-Asparaginyl-Methionine [side 1] = Cystyl-Asparaginyl-Methionine [side 2]
Mass and charge balanced. Transport between compartments.
Compounds:
- Cystyl-Asparaginyl-Methionine (MNXM744675; biggM:cysasnmet), C12H22N4O5S2, charge 0, SMILES CSCC[C@@H](NC(=O)[C@H](CC(N)=O)NC(=O)[C@H](N)CS)C(=O)O

The same reaction in each source database:
- BiGG EX_cysasnmet_e (Exchange of CysAsnMet): Cystyl-Asparaginyl-Methionine [model boundary] = Cystyl-Asparaginyl-Methionine [extracellular]
